Pathway figure: Tissue fragmentation and mechanical manipulation disrupt ovarian Hippo signaling pathway and promote follicle growth
Paper: In Vitro Activation Early Follicles: From the Basic Science to the Clinical Perspectives. Kim Cat Tuyen Vo, et al. Int J Mol Sci. 2021 Apr;22(7):3785. PMC8038686, F3
Automatic matches of the figure's words to Homo sapiens gene names (unchecked): MST1, LATS1, LATS2

Caption: Tissue fragmentation and mechanical manipulation disrupt ovarian Hippo signaling pathway and promote follicle growth. (Left) Without tissue fragmentation and mechanical manipulation, Hippo signaling is activated. Kinase complexes consisting of the mammalian sterile-20 like serine/threonine kinase 1/2 (MST 1/2) and Salvador (SAV) are phosphorylated. Subsequently, large tumor suppressor 1/2 (LATS1/2) phosphorylates Yes-associated protein (YAP)/ transcriptional co-activator PDZ-binding motif (TAZ), leading to the degradation of YAP/TAZ or retention of YAP/TAZ in the cytoplasm. Consequently, transcriptional enhanced associate domains (TEADs) cannot promote the expression of target genes. (Right) Ovarian fragmentation leads to actin polymerization, resulting in nuclear translocation of YAP. Nuclear YAP interacted with TEADs to increase the expression CCN growth factors and baculoviral inhibitors of apoptosis repeat containing (BIRC) apoptosis inhibitors, resulting in follicle growth.
